Pathway figure: Protein posttranslational modifications in health and diseases: Functions, regulatory mechanisms, and therapeutic implications
Paper: Protein posttranslational modifications in health and diseases: Functions, regulatory mechanisms, and therapeutic implications. Qian Zhong, et al. MedComm (2020). 2023 Jun;4(3):e261. PMC10152985, F15
Candidate Homo sapiens genes, from OCR of the figure and alias matching: UBA7, UBA6, UBA5, ATG7, UBC, HECTD3, HUWE1, NEDD4, WWP1, RBX1, CUL1, RNF138, RNF126, FBXW7, SKP2, TRIM25, BAP1

Caption: The protein ubiquitination pathway. The ubiquitin (Ub) moiety is activated by E1 through the cysteine (Cys) residue of E1. Ub at E1 is transferred to the Cys residue of E2. Ub conjugated with E2 is transferred to the lysine residue of a substrate protein by E3. Ubiquitinated proteins with ubiquitination are subjected to 26S proteasome‐dependent degradation or execute other functions and activities. Deubiquitination is the opposite mechanism of ubiquitination mediated by DUBs. The process includes reversing ubiquitin conjugation and recycling ubiquitin molecules through the UPS. Based on the enzymatic cleavage mechanism, the DUB family is divided into two subfamilies. The cysteine protease family consists of USP, UCH, OTH, MJD, MINDY, MCPIP, and ZUFSP. Metalloprotease family includes JAMM.
